Glutathione
organism not stated, Comparative Toxicogenomics Database, MeSH D005978

Glutathione affects the activity of protein:
- GLRX (PMID 20566629)

Glutathione deficiency results in increased expression of:
- HMOX1 (PMID 9837857)

Glutathione results in increased expression of:
- SLC31A1 (PMID 22914438)

Glutathione results in decreased activity of protein:
- SOD2 (PMID 12517793)

Interactions in context:
- ABCC1 protein affects the export of Glutathione (PMID 15845416)
- ABCC1 protein promotes the reaction [5-oxo-hexahydroquinoline analog results in decreased abundance of Glutathione] (PMID 30391378)
- ABCC1 protein promotes the reaction [Verapamil results in decreased abundance of Glutathione] (PMID 30391378)
- ABCC1 protein results in increased export of Glutathione (PMID 19053318)
- ABCC2 protein affects the export of Glutathione (PMID 15845416)
- ABCC2 protein results in increased transport of [1-Naphthylisothiocyanate binds to Glutathione] (PMID 21070799)
- ABCC4 protein affects the export of Glutathione (PMID 15845416)
- ABCC5 protein affects the export of Glutathione (PMID 15845416)
- CFTR protein affects the export of Glutathione (PMID 15845416)
- CYP1A1 protein promotes the reaction [Gefitinib binds to Glutathione] (PMID 19803472)
- Glutathione inhibits the reaction [Ficusin results in decreased activity of CYP2B6 protein] (PMID 26335194)
- [CYP3A4 protein co-treated with NADP co-treated with Glutathione] results in increased glutathionylation of and results in increased activity of Raloxifene Hydrochloride (PMID 22429462)
- CYP3A4 protein promotes the reaction [Gefitinib binds to Glutathione] (PMID 19803472)
- [GCSH mRNA co-treated with CYP3A4 protein] affects the abundance of Glutathione (PMID 19958826)
- Glutathione affects the reaction [tofacitinib results in decreased activity of CYP3A4 protein] (PMID 31414593)
- [GAPDH protein co-treated with Glutathione] results in increased reduction of Arsenates (PMID 16322075)
- [[GAPDH protein co-treated with Glutathione] results in increased reduction of Arsenates] which results in increased chemical synthesis of Arsenites (PMID 16322075)
- GCLC protein affects the chemical synthesis of Glutathione (PMID 21728338)
- [GCLC protein co-treated with GCLM protein] results in increased chemical synthesis of Glutathione (PMID 17584759)
- GCLC protein results in increased abundance of Glutathione (PMID 22914438)
- GCLC protein results in increased chemical synthesis of Glutathione (PMID 19798679, 23665415)
- GCLC results in increased abundance of Glutathione (PMID 21833590)
- GGT1 results in increased metabolism of Glutathione (PMID 19419996)
- GPX1 protein results in increased oxidation of Glutathione (PMID 16008523)
- Arsenic Trioxide inhibits the reaction [GSR protein results in increased abundance of Glutathione] (PMID 24634002)
- GSR protein affects the chemical synthesis of Glutathione (PMID 17272743)
- GSR protein results in increased abundance of Glutathione (PMID 24634002)
- GSR results in increased chemical synthesis of Glutathione (PMID 15621716)
- Glutathione inhibits the reaction [[MB protein co-treated with Hydrogen Peroxide] results in increased oxidation of Arachidonic Acid] (PMID 3199797)
- Glutathione inhibits the reaction [[MB protein co-treated with Hydrogen Peroxide] results in increased oxidation of Uric Acid] (PMID 3199797)
- [NFE2L2 protein results in decreased susceptibility to hydroquinone] which results in increased abundance of Glutathione (PMID 21059386)
- [NFE2L2 protein results in decreased susceptibility to quinone] which results in increased abundance of Glutathione (PMID 21059386)
- [PRDX6 protein binds to PRDX6 protein] which binds to Glutathione (PMID 16401067)
- SERPINA3K protein results in increased abundance of Glutathione (PMID 19324842)
- [Glutathione results in increased expression of SLC31A1] which results in increased transport of Cisplatin (PMID 22914438)
- SOD1 protein mutant form results in decreased abundance of Glutathione (PMID 11181815)
- Glutathione affects the reaction [SOD2 protein affects the reaction [linsidomine results in increased nitrosation of 2,3-diaminonaphthalene]] (PMID 12135611)
- SOD2 protein affects the abundance of and affects the oxidation of Glutathione (PMID 19905985)
- Glutathione inhibits the reaction [wedelolactone results in decreased activity of TOP2A protein] (PMID 22733624)
- [TYR protein results in increased oxidation of caffeic acid phenethyl ester] which results in decreased abundance of Glutathione (PMID 20685355)

Effects on cell and tissue processes:
- Glutathione inhibits the reaction [Arsenic Trioxide results in increased apoptotic process], in Blood, T-Lymphocytes (PMID 12939460)
- Glutathione results in increased apoptotic process, in Neutrophils (PMID 10802225)
- [Glutathione results in increased apoptotic process] which results in increased abundance of Hydrogen Peroxide, in Neutrophils (PMID 10802225)
- [TNF protein results in increased apoptotic process] which results in decreased abundance of Glutathione, in Neutrophils (PMID 10802225)
- [Buthionine Sulfoximine results in decreased abundance of Glutathione] promotes the reaction [8-isoprostaglandin E2 results in increased cell death], in Oligodendroglia (PMID 15223069)
- Glutathione deficiency results in increased cell death, in Hepatocytes, Cells, Cultured (PMID 3421708)
- [Glutathione co-treated with Patulin] results in increased cellular response to DNA damage stimulus (PMID 25537190)
- [[2,3,5,6,7,8-hexahydroquinoxaline co-treated with 1,2,3,5,6,7-hexahydroquinoxaline] results in increased oxidation of Glutathione] which results in increased glutathione derivative biosynthetic process (PMID 26165646)
- [3-hydro-2,2,5,6-tetramethylpyrazine results in increased oxidation of Glutathione] which results in increased glutathione derivative biosynthetic process (PMID 26165646)
- [5-oxo-hexahydroquinoline analog results in increased glutathione metabolic process] which results in decreased abundance of Glutathione, in Kidney, Cell Line (PMID 30391378)
- [Mustard Gas affects glutathione metabolic process] which results in decreased abundance of Glutathione, in Lung (PMID 29569912)
- [Verapamil results in increased glutathione metabolic process] which results in decreased abundance of Glutathione, in Kidney, Cell Line (PMID 30391378)
- CAT protein inhibits the reaction [[Trinitrobenzenesulfonic Acid co-treated with Glutathione co-treated with NADP co-treated with GSR protein] results in increased hydrogen peroxide biosynthetic process] (PMID 10830784)
- [Trinitrobenzenesulfonic Acid co-treated with Glutathione co-treated with NADP co-treated with GSR protein] results in increased hydrogen peroxide biosynthetic process (PMID 10830784)
- acivicin inhibits the reaction [Glutathione results in increased membrane lipid catabolic process] (PMID 8094645)
- Butylated Hydroxytoluene inhibits the reaction [Glutathione results in increased membrane lipid catabolic process] (PMID 8094645)
- Glutathione deficiency results in increased membrane lipid catabolic process, in Hepatocytes, Cells, Cultured (PMID 3421708)
- Glutathione deficiency results in increased membrane lipid catabolic process (PMID 9928448)
- Glutathione results in decreased membrane lipid catabolic process (PMID 3017360)
- Glutathione results in increased membrane lipid catabolic process (PMID 8094645)
- Glycylglycine promotes the reaction [Glutathione results in increased membrane lipid catabolic process] (PMID 8094645)
- Melatonin inhibits the reaction [Glutathione deficiency results in increased membrane lipid catabolic process] (PMID 9928448)
- serine-borate complex inhibits the reaction [Glutathione results in increased membrane lipid catabolic process] (PMID 8094645)
- Glutathione deficiency affects response to oxidative stress (PMID 9837857)
- Glutathione results in decreased response to oxidative stress, in Embryonic Structures, Cells, Cultured (PMID 11796208)
- [Glutathione binds to and results in increased stability of N-acetyl-4-benzoquinoneimine] which results in decreased xenobiotic catabolic process (PMID 32347096)
- [Glutathione binds to and results in increased stability of quinone] which results in decreased xenobiotic catabolic process (PMID 32347096)
- Glutathione results in decreased xenobiotic catabolic process (PMID 32347096)
